One subsystem of iNJ661, a genome-scale metabolic model of Mycobacterium tuberculosis H37Rv: 37 reactions and 15 genes.

1. UDPglucose 4-epimerase, EC 5.1.3.2
   UDPglucose ⇌ UDPgalactose  (cytosol)
   Genes: galE2 [Rv0501] or galE3 [Rv0536] or galE1 [Rv3634c]
   Rhea 22170, 22168; KEGG R00291; MetaNetX MNXR143428

2. Galactose 1 phosphate uridylyltransferase, EC 2.7.7.10, 2.7.7.64
   Alpha-D-Galactose 1-phosphate + H+ + UTP ⇌ Diphosphate + UDPgalactose  (cytosol)
   Genes: galT [Rv0618] and Rv0619
   Rhea 14211, 14210; KEGG R00502; MetaNetX MNXR100014

3. UDPglucose 6-dehydrogenase, EC 1.1.1.22
   H2O + 2 NAD+ + UDPglucose → 3 H+ + 2 NADH + UDP-D-glucuronate  (cytosol)
   Genes: udgA [Rv0322]
   Rhea 23598, 23599; KEGG R00286; MetaNetX MNXR141783

4. Glucose-1-phosphate thymidylyltransferase, EC 2.7.7.24
   DTTP + D-Glucose 1-phosphate + H+ → DTDPglucose + Diphosphate  (cytosol)
   Genes: rmlA [Rv0334]
   Rhea 15226, 15227; KEGG R02328; MetaNetX MNXR99846

5. DTDPglucose 4,6-dehydratase, EC 4.2.1.46
   DTDPglucose → DTDP-4-dehydro-6-deoxy-D-glucose + H2O  (cytosol)
   Genes: Rv3784 or Rv3468c or rmlB [Rv3464]
   Rhea 17221, 17222; KEGG R06513; MetaNetX MNXR104761

6. DTDP-4-dehydrorhamnose 3,5-epimerase, EC 5.1.3.13
   DTDP-4-dehydro-6-deoxy-D-glucose → DTDP-4-dehydro-6-deoxy-L-mannose  (cytosol)
   Genes: rmlC [Rv3465]
   Rhea 16970, 16969; KEGG R06514; MetaNetX MNXR104759

7. DTDP-4-dehydrorhamnose reductase, EC 1.1.1.133
   DTDP-4-dehydro-6-deoxy-L-mannose + H+ + NADPH → DTDP-L-rhamnose + NADP+  (cytosol)
   Genes: rmlD [Rv3266c]
   Rhea 21796, 21797; KEGG R02777; MetaNetX MNXR104760

8. Nucleoside triphosphate pyrophosphorylase (utp), EC 3.6.1.8, 3.6.1.9
   H2O + UTP → H+ + Diphosphate + UMP  (cytosol)
   Rhea 29397, 29398; KEGG R00662; MetaNetX MNXR102055

9. UMP kinase, EC 2.7.4.4, 2.7.4.22, 2.7.4.14
   ATP + UMP → ADP + UDP  (cytosol)
   Genes: pyrH [Rv2883c]
   Rhea 24400, 24402; KEGG R00158; MetaNetX MNXR105118

10. Nucleoside triphosphate pyrophosphorylase (dttp), EC 3.6.1.19, 3.6.1.9
   DTTP + H2O → DTMP + H+ + Diphosphate  (cytosol)
   Rhea 28537, 28534; KEGG R11323; MetaNetX MNXR97809

11. 5'-nucleotidase (dTMP), EC 3.1.3.35, 3.1.3.89, 3.1.3.5
   DTMP + H2O → Phosphate + Thymidine  (cytosol)
   Rhea 11081, 11083; KEGG R01569; MetaNetX MNXR102035

12. Thymidine kinase (ATP:thymidine), EC 2.7.1.145, 2.7.1.21
   ATP + Thymidine → ADP + DTMP + H+  (cytosol)
   Rhea 19130, 19132; KEGG R01567; MetaNetX MNXR104885

13. Nucleoside triphosphate pyrophosphorylase (datp), EC 3.6.1.19, 3.6.1.9
   DATP + H2O → DAMP + H+ + Diphosphate  (cytosol)
   Rhea 28336, 28337; MetaNetX MNXR97173

14. 5'-nucleotidase (dAMP), EC 3.1.3.5, 3.1.3.89
   DAMP + H2O → Deoxyadenosine + Phosphate  (cytosol)
   Rhea 29371, 29374; KEGG R02088; MetaNetX MNXR102036

15. Deoxyadenosine deaminase, EC 3.5.4.4
   Deoxyadenosine + H2O + H+ → Deoxyinosine + Ammonium  (cytosol)
   Rhea 28193, 28190; KEGG R02556; MetaNetX MNXR97076

16. Deoxyadenylate kinase, EC 2.7.4.11, 2.7.4.13, 2.7.4.3
   ATP + DAMP ⇌ ADP + DADP  (cytosol)
   Rhea 23100, 23103; KEGG R01547; MetaNetX MNXR96117

17. Nucleoside triphosphate pyrophosphorylase (dctp), EC 3.6.1.9, 3.6.1.12, 3.6.1.65
   DCTP + H2O → DCMP + H+ + Diphosphate  (cytosol)
   Rhea 22637, 22636; KEGG R01668; MetaNetX MNXR97203

18. 5'-nucleotidase (dCMP), EC 3.1.3.5, 3.1.3.89
   DCMP + H2O → Deoxycytidine + Phosphate  (cytosol)
   Rhea 29364, 29365; KEGG R01664; MetaNetX MNXR102033

19. Nucleoside triphosphate pyrophosphorylase (gtp), EC 3.6.1.8, 3.6.1.-, 3.6.1.9
   GTP + H2O → GMP + H+ + Diphosphate  (cytosol)
   Rhea 29391, 29392; KEGG R00426; MetaNetX MNXR102052

20. 5'-nucleotidase (GMP), EC 3.1.3.5
   GMP + H2O → Guanosine + Phosphate  (cytosol)
   Rhea 27715, 27716; KEGG R01227; MetaNetX MNXR100381

21. Guanosine kinase, EC 2.7.1.73
   ATP + Guanosine → ADP + GMP + H+  (cytosol)
   Rhea 27711, 27710; KEGG R01228; MetaNetX MNXR100432

22. 5'-nucleotidase (dGMP), EC 3.1.3.5, 3.1.3.89
   DGMP + H2O → Deoxyguanosine + Phosphate  (cytosol)
   Rhea 29382, 29380; KEGG R01968; MetaNetX MNXR102038

23. Guanine phosphoribosyltransferase, EC 2.4.2.8, 2.4.2.7, 2.4.2.22
   Guanine + 5-Phospho-alpha-D-ribose 1-diphosphate → GMP + Diphosphate  (cytosol)
   Rhea 25427, 25426; KEGG R01229; MetaNetX MNXR100409

24. 5'-nucleotidase (AMP), EC 3.1.3.5
   AMP + H2O → Adenosine + Phosphate  (cytosol)
   Rhea 29376, 29378; KEGG R00183; MetaNetX MNXR102037

25. Adenosine kinase
   Adenosine + DGTP → AMP + DGDP + H+  (cytosol)
   Genes: adoK [Rv2202c]
   MetaNetX MNXR95458

26. Adenosine kinase
   Adenosine + GTP → AMP + GDP + H+  (cytosol)
   Genes: adoK [Rv2202c]
   MetaNetX MNXR95457

27. Adenosine kinase, EC 2.7.1.74, 2.7.1.20
   Adenosine + ATP → ADP + AMP + H+  (cytosol)
   Genes: adoK [Rv2202c]
   Rhea 20827, 20824; KEGG R00185; MetaNetX MNXR95456

28. Guanine deaminase, EC 3.5.4.3
   Guanine + H2O + H+ → Ammonium + Xanthine  (cytosol)
   Rhea 14665, 14667; KEGG R01676; MetaNetX MNXR100464

29. Xanthine phosphoribosyltransferase, EC 2.4.2.8, 2.4.2.22
   5-Phospho-alpha-D-ribose 1-diphosphate + Xanthine → Diphosphate + Xanthosine 5'-phosphate  (cytosol)
   Rhea 10800, 10803; KEGG R02142; MetaNetX MNXR105243

30. 5'-nucleotidase (XMP), EC 3.1.3.5
   H2O + Xanthosine 5'-phosphate → Phosphate + Xanthosine  (cytosol)
   Rhea 28532, 28530; KEGG R02719; MetaNetX MNXR102029

31. Cytidine kinase (GTP), EC 2.7.1.48, 2.7.1.213
   Cytidine + GTP → CMP + GDP + H+  (cytosol)
   Rhea 28165, 28164; KEGG R00517; MetaNetX MNXR97042

32. Adentylate kinase (ITP)
   AMP + ITP ⇌ ADP + IDP  (cytosol)
   Genes: adk [Rv0733]
   Rhea 29868, 29870; MetaNetX MNXR95453

33. Adentylate kinase (GTP), EC 2.7.4.10, 2.7.4.4
   AMP + GTP ⇌ ADP + GDP  (cytosol)
   Genes: adk [Rv0733]
   Rhea 29865, 29863; MetaNetX MNXR95452

34. Phosphoribosylaminoimidazole carboxylase (mutase rxn), EC 5.4.99.18
   5-amino-1-(5-phospho-D-ribosyl)imidazole-4-carboxylate ⇌ 5-phosphoribosyl-5-carboxyaminoimidazole  (cytosol)
   Rhea 13194, 13196; KEGG R07405; MetaNetX MNXR95645

35. Phosphoribosylaminoimidazole carboxylase, EC 6.3.4.18
   5-amino-1-(5-phospho-D-ribosyl)imidazole + ATP + Bicarbonate → 5-phosphoribosyl-5-carboxyaminoimidazole + ADP + H+ + Phosphate  (cytosol)
   Rhea 19318, 19320; MetaNetX MNXR95644

36. Insosine kinase, EC 2.7.1.73
   ATP + Inosine → ADP + H+ + IMP  (cytosol)
   Rhea 21142, 21143; KEGG R01131; MetaNetX MNXR100845

37. 5'-nucleotidase (IMP), EC 3.1.3.5, 3.1.3.99
   H2O + IMP → Inosine + Phosphate  (cytosol)
   Rhea 27721, 27718; KEGG R01126; MetaNetX MNXR102030

Genes: Rv3784, Rv3468c, rmlB, rmlD, rmlC, galE2, galE3, galE1, pyrH, udgA, galT, Rv0619, rmlA, adoK, adk

Subsystem: Nucleotide Sugar Metabolism